# CNTN4
Organism: Homo sapiens
Protein name: Contactin-4

Receptors in cell-cell communication lists:
PTPRG (Receptor-type tyrosine-protein phosphatase gamma): listed by Baccin 2019 (via LIANA), CellTalkDB, Cellinker (via LIANA), ConnectomeDB2025, EMBRACE (via LIANA), LIANA consensus, LRdb, NicheNet v2, OmniPath ligrecextra, Ramilowski 2015, connectomeDB2020, iTALK; plasma membrane ligand; inferred from the human pair; literature supported; PMID 20133774
APLP1 (Amyloid beta precursor like protein 1): listed by Cellinker (via LIANA), LIANA consensus, NicheNet v2
APP (Amyloid-beta precursor protein): listed by Cellinker (via LIANA), ConnectomeDB2025, NicheNet v2; inferred from the human pair; PMID 25959733
LVRN (Aminopeptidase Q): listed by Cellinker (via LIANA), LIANA consensus, NicheNet v2